Organism: Homo sapiens
Source: HumanCyc 17.1

Steps (part 1 of 5):
1. D-myo-inositol (1,3,4,5,6)-pentakisphosphate + ATP => a diphospho-1D-myo-inositol tetrakisphosphate + ADP (EC 2.7.4.21)
   enzyme: Inositol hexakisphosphate kinase 3, encoded by IP6K3; located in cytosol. Note: Western blot analysis of rat brain revealed the presence of a third inositol hexakisphosphate kinase. A search of the human genome confirmed the presence of a third gene, distinct from the then known HS10997 and HS00942, on chromosome 6 at region 6p21 [PMID 11502751]. The HS08619 gene was amplified from a human brain cDNA library, and found to possess 51 and 45% sequence identity to HS10997 and HS00942, respectively. The gene was used to construct a GST-fusion protein, which was expressed in E. coli and purified. The enzyme catalyzed the same reactions that the other two isoforms catalyze [PMID 11502751]. Multiple forms of mRNA transcripts were found in all tissues tested, with highest density in the cerebellum. The enzyme is found predominantly in the cytoplasm [PMID 11502751].
   enzyme: inositol pentakisphosphate kinase, encoded by IP6K3; located in cytosol; evidence: experimental, PMID 11502751. Note: Western blot analysis of rat brain revealed the presence of a third inositol hexakisphosphate kinase. A search of the human genome confirmed the presence of a third gene, distinct from the then known HS10997 and HS00942, on chromosome 6 at region 6p21 [PMID 11502751]. The HS08619 gene was amplified from a human brain cDNA library, and found to possess 51 and 45% sequence identity to HS10997 and HS00942, respectively. The gene was used to construct a GST-fusion protein, which was expressed in E. coli and purified. The enzyme catalyzed the same reactions that the other two isoforms catalyze [PMID 11502751]. Multiple forms of mRNA transcripts were found in all tissues tested, with highest density in the cerebellum. The enzyme is found predominantly in the cytoplasm [PMID 11502751].
   enzyme: inositol-1,3,4,5,6-pentakisphosphate kinase, encoded by IPMK; located in nuclear lumen; evidence: experimental, PMID 11226235. Note: A study of the metabolism of D-myo-inositol (1,3,4)-trisphosphate in the rat liver discovered several enzymes, including a kinase that phosphorylated D-myo-inositol (1,3,4,6)-tetrakisphosphate to D-myo-inositol 1,3,4,5,6-pentakisphosphate [PMID 2584198]. Using a consensus sequence in inositol phosphate kinases, a broad-specificity inositol kinase has been identified in rat and named inositol polyphosphate multikinase [PMID 11226235]. That enzyme, which is a homolog of the yeast inositol polyphosphate multikinase, was shown to catalyze the phosphorylation of D-myo-inositol (4,5)-bisphosphate, D-myo-inositol (1,4,5)-trisphosphate, and D-myo-inositol (1,3,4,5)-tetrakisphosphate. The enzyme could also form an inositol pyrophosphate [PMID 11226235]. An EST encoding the human homolog of the rat enzyme has been identified [PMID 12223481]. Northern blot analysis revealed two transcripts of ~6 and 4 kb which were expressed ubiquitously in all tissues tested; with highest expression in the liver, followed by skeletal muscle, placenta, and peripheral blood leukocytes. The human cDNA was expressed in E. coli and purified. The human enzyme was found to have a much narrower substrate range, and while it could still phosphorylate D-myo-inositol (1,4,5)-trisphosphate and D-myo-inositol (1,3,4,5)-tetrakisphosphate, its main substrate was shown to be D-myo-inositol (1,3,4,6)-tetrakisphosphate. The catalytic efficiency with this substrate was 43-fold greater than that with D-myo-inositol (1,3,4,5)-tetrakisphosphate. Even though the later is a substrate, the efficiency is so poor that the human gene was not able to rescue a yeast null mutant in G-11615. Thus, the enzyme is considered to be a 5'-kinase, whose in vivo substrate is D-myo-inositol (1,3,4,6)-tetrakisphosphate [PMID 12223481].
   enzyme: inositol pentakisphosphate kinase, encoded by IP6K2; located in nuclear lumen; evidence: experimental, PMID 10827188. Note: ENZRXN-17131 activity was first reported in the slime mold Dictyostelium discoideum [PMID 8440693], and then from rat hepatocytes [PMID 8343137]. The rat enzyme has been purified from rat brain supernatants [PMID 8633060] and found to be a monomeric protein of 54 kDa that displays high affinity (Km = 0.7 μM) and selectivity for phytate as substrate. That study also reported that the reaction could proceed in the opposite direction as well, transfering a phosphate from 1D-myoinositol 5-diphosphate 1,2,3,4,6-pentakisphosphate to ADP to form ATP. The human HS00942 gene was identified based on its sequence similarity to the HS10997 gene (67%) [PMID 10574768]. This gene has been described before as encoding a protein leading to an increased Pi-uptake in Xenopus laevis oocytes and named PiUS [PMID 9070460]. Northern blot analysis in mice revealed that diphosphoinositol polyphosphate phosphohydrolase 2 is highly expressed in brain and lung and less so in liver, kidney and testis. HEK293 cells were transfected with fusion proteins comprising glutathione S-transferase (GST) and HS00942, and the recombinant enzyme demonstrated ENZRXN-17131 activity of 2 μmol/minute/mg protein [PMID 10574768]. The enzyme can also accept the products of the PPIP5K enzymes, namely 1D-myo-inositol 1-diphosphate 2,3,4,5,6-pentakisphosphate and 1D-myo-inositol 3-diphosphate 1,2,4,5,6-pentakisphosphate, resulting in formation of 1D-myo-inositol 1,5-bis(diphosphate) 2,3,4,6-tetrakisphosphate and 3,5-bisdiphosphoinositol-1D-myo-inositol 2,3,4,6-tetrakisphosphate [PMID 18981179]. Further characterization of the enzyme revealed that it can also phosphorylate a D myo-inositol penta kis phosphate to a diphospho-1D-myo-inositol tetrakisphosphate [PMID 10827188]. The enzyme is found exclusively in the nucleus [PMID 11502751]. inositol hexakisphosphate kinase 2 has been shown to sensitize ovarian carcinoma cells to multiple cancer therapeutics [PMID 11896621].
   enzyme: inositol-1,3,4,5,6-pentakisphosphate kinase, encoded by IP6K1; located in cytosol; evidence: experimental, PMID 10827188. Note: ENZRXN-17131 activity was first reported in the slime mold Dictyostelium discoideum [PMID 8440693], and then from rat hepatocytes [PMID 8343137]. The rat enzyme has been purified from rat brain supernatants [PMID 8633060] and found to be a monomeric protein of 54 kDa that displays high affinity (Km = 0.7 μM) and selectivity for phytate as substrate. That study also reported that the reaction could proceed in the opposite direction as well, transfering a phosphate from 1D-myoinositol 5-diphosphate 1,2,3,4,6-pentakisphosphate to ADP to form ATP. The human HS10997 gene was identified based on its sequence similarity to the rat enzyme [PMID 10574768]. Northern blot analysis in mice revealed that inositol hexakisphosphate kinase 1 is highly expressed in brain and testis and faintly expressed in heart, kidney, liver, lung and spleen. HEK293 cells were transfected with fusion proteins comprising glutathione S-transferase (GST) and HS10997, and the recombinant enzyme demonstrated ENZRXN-17131 activity of 0.76 μmol/minute/mg protein [PMID 10574768]. The enzyme can also accept the products of the PPIP5K enzymes, namely 1D-myo-inositol 1-diphosphate 2,3,4,5,6-pentakisphosphate and 1D-myo-inositol 3-diphosphate 1,2,4,5,6-pentakisphosphate, resulting in formation of 1D-myo-inositol 1,5-bis(diphosphate) 2,3,4,6-tetrakisphosphate and 3,5-bisdiphosphoinositol-1D-myo-inositol 2,3,4,6-tetrakisphosphate [PMID 18981179]. In addition, the enzyme can also phosphorylate a D myo-inositol penta kis phosphate to a diphospho-1D-myo-inositol tetrakisphosphate [PMID 10827188]. The enzyme is found in both the nucleus and and the cytosol [PMID 11502751].
   enzyme: Inositol hexakisphosphate kinase 2, encoded by IP6K2; located in nuclear lumen. Note: ENZRXN-17131 activity was first reported in the slime mold Dictyostelium discoideum [PMID 8440693], and then from rat hepatocytes [PMID 8343137]. The rat enzyme has been purified from rat brain supernatants [PMID 8633060] and found to be a monomeric protein of 54 kDa that displays high affinity (Km = 0.7 μM) and selectivity for phytate as substrate. That study also reported that the reaction could proceed in the opposite direction as well, transfering a phosphate from 1D-myoinositol 5-diphosphate 1,2,3,4,6-pentakisphosphate to ADP to form ATP. The human HS00942 gene was identified based on its sequence similarity to the HS10997 gene (67%) [PMID 10574768]. This gene has been described before as encoding a protein leading to an increased Pi-uptake in Xenopus laevis oocytes and named PiUS [PMID 9070460]. Northern blot analysis in mice revealed that diphosphoinositol polyphosphate phosphohydrolase 2 is highly expressed in brain and lung and less so in liver, kidney and testis. HEK293 cells were transfected with fusion proteins comprising glutathione S-transferase (GST) and HS00942, and the recombinant enzyme demonstrated ENZRXN-17131 activity of 2 μmol/minute/mg protein [PMID 10574768]. The enzyme can also accept the products of the PPIP5K enzymes, namely 1D-myo-inositol 1-diphosphate 2,3,4,5,6-pentakisphosphate and 1D-myo-inositol 3-diphosphate 1,2,4,5,6-pentakisphosphate, resulting in formation of 1D-myo-inositol 1,5-bis(diphosphate) 2,3,4,6-tetrakisphosphate and 3,5-bisdiphosphoinositol-1D-myo-inositol 2,3,4,6-tetrakisphosphate [PMID 18981179]. Further characterization of the enzyme revealed that it can also phosphorylate a D myo-inositol penta kis phosphate to a diphospho-1D-myo-inositol tetrakisphosphate [PMID 10827188]. The enzyme is found exclusively in the nucleus [PMID 11502751]. inositol hexakisphosphate kinase 2 has been shown to sensitize ovarian carcinoma cells to multiple cancer therapeutics [PMID 11896621].
   enzyme: Inositol hexakisphosphate and diphosphoinositol-pentakisphosphate kinase 1, encoded by PPIP5K1; located in cytosol. Note: inositol hexakisphosphate and diphosphoinositol-pentakisphosphate kinase 1 (PPIP5K) is a 1/3-kinase that catalyzes the addition of a second phosphate group to a phosphate group at positions 1 or 3 of the inositol ring. The enzyme can accept phytate, forming 1D-myo-inositol 1-diphosphate 2,3,4,5,6-pentakisphosphate and 1D-myo-inositol 3-diphosphate 1,2,4,5,6-pentakisphosphate, or it can act on the product of IP6K enzymes, 1D-myoinositol 5-diphosphate 1,2,3,4,6-pentakisphosphate, to generate either 1D-myo-inositol 1,5-bis(diphosphate) 2,3,4,6-tetrakisphosphate or 3,5-bisdiphosphoinositol-1D-myo-inositol 2,3,4,6-tetrakisphosphate [PMID 18981179]. The enzyme was initially identified and purified from rat brain [PMID 17702752]. BLAST searches against the rat protein sequence detected two human isoforms, named HS09822 and HS07278. Recombinant human HS09822, expressed in Escherichia coli, was found to phosphorylate a diphospho-1D-myo-inositol pentakisphosphate to a bis(diphospho)-1D-myo-inositol tetrakisphosphate with Vmax = 8.3 nmol/mg of protein/min [PMID 17702752]. The genes encoding the two isoenzymes were independently and simultaneously isolated by a second group [PMID 17690096]. Northern blot analysis indicated that HS09822 is expressed in a variety of tissues and is enriched in skeletal muscle, heart, and brain. Upon the purification of recombinant proteins, this group found that the proteins also catalyzed a robust IP6 kinase activity [PMID 17690096]. A subsequent publication reported that the enzyme phosphorylates phytate to a product that is different from the product of the IP6K enzymes (which are 5-kinases). The exact nature of the products was not known at the time, but it was suggested that the enzyme probably phosphorylates the 4/6 positions [PMID 17412958]. However, uppon development of better techniques, it was shown that the enzyme is a 1/3 kinase [PMID 18981179]. The enzyme was shown to be activated by osmotic stress [PMID 17702752].
   enzyme: Inositol hexakisphosphate and diphosphoinositol-pentakisphosphate kinase 2, encoded by PPIP5K2. Note: inositol hexakisphosphate/diphosphoinositol-pentakisphosphate kinase 2(PPIP5K) is a 1/3-kinase that catalyzes the addition of a second phosphate group to a phosphate group at positions 1 or 3 of the inositol ring. The enzyme can accept phytate, forming 1D-myo-inositol 1-diphosphate 2,3,4,5,6-pentakisphosphate and 1D-myo-inositol 3-diphosphate 1,2,4,5,6-pentakisphosphate, or it can act on the product of IP6K enzymes, 1D-myoinositol 5-diphosphate 1,2,3,4,6-pentakisphosphate, to generate either 1D-myo-inositol 1,5-bis(diphosphate) 2,3,4,6-tetrakisphosphate or 3,5-bisdiphosphoinositol-1D-myo-inositol 2,3,4,6-tetrakisphosphate [PMID 18981179]. The enzyme was initially identified and purified from rat brain [PMID 17702752]. BLAST searches against the rat protein sequence detected two human isoforms, named HS09822 and HS07278. Recombinant human HS07278, expressed in Escherichia coli, was found to phosphorylate a diphospho-1D-myo-inositol pentakisphosphate to a bis(diphospho)-1D-myo-inositol tetrakisphosphate. Overexpression in human embryonic kidney cells substantially increased levels of (PP)2-InsP4 [PMID 17702752]. The genes encoding the two isoenzymes were independently and simultaneously isolated by a second group [PMID 17690096]. Northern blot analysis indicated that HS09822 is expressed in a variety of tissues and is enriched in skeletal muscle, heart, and brain. Upon the purification of recombinant proteins, this group found that the proteins also catalyzed a robust IP6 kinase activity [PMID 17690096]. A subsequent publication reported that the enzyme phosphorylates phytate to a product that is different from the product of the IP6K enzymes (which are 5-kinases). The exact nature of the products was not known at the time, but it was suggested that the enzyme probably phosphorylates the 4/6 positions [PMID 17412958]. However, uppon development of better techniques, it was shown that the enzyme is a 1/3 kinase [PMID 18981179]. The enzyme was shown to be activated by osmotic stress [PMID 17702752].
   enzyme: Inositol hexakisphosphate kinase 1, encoded by IP6K1; located in cytosol. Note: ENZRXN-17131 activity was first reported in the slime mold Dictyostelium discoideum [PMID 8440693], and then from rat hepatocytes [PMID 8343137]. The rat enzyme has been purified from rat brain supernatants [PMID 8633060] and found to be a monomeric protein of 54 kDa that displays high affinity (Km = 0.7 μM) and selectivity for phytate as substrate. That study also reported that the reaction could proceed in the opposite direction as well, transfering a phosphate from 1D-myoinositol 5-diphosphate 1,2,3,4,6-pentakisphosphate to ADP to form ATP. The human HS10997 gene was identified based on its sequence similarity to the rat enzyme [PMID 10574768]. Northern blot analysis in mice revealed that inositol hexakisphosphate kinase 1 is highly expressed in brain and testis and faintly expressed in heart, kidney, liver, lung and spleen. HEK293 cells were transfected with fusion proteins comprising glutathione S-transferase (GST) and HS10997, and the recombinant enzyme demonstrated ENZRXN-17131 activity of 0.76 μmol/minute/mg protein [PMID 10574768]. The enzyme can also accept the products of the PPIP5K enzymes, namely 1D-myo-inositol 1-diphosphate 2,3,4,5,6-pentakisphosphate and 1D-myo-inositol 3-diphosphate 1,2,4,5,6-pentakisphosphate, resulting in formation of 1D-myo-inositol 1,5-bis(diphosphate) 2,3,4,6-tetrakisphosphate and 3,5-bisdiphosphoinositol-1D-myo-inositol 2,3,4,6-tetrakisphosphate [PMID 18981179]. In addition, the enzyme can also phosphorylate a D myo-inositol penta kis phosphate to a diphospho-1D-myo-inositol tetrakisphosphate [PMID 10827188]. The enzyme is found in both the nucleus and and the cytosol [PMID 11502751].
2. D-myo-inositol (1,3,4,5,6)-pentakisphosphate + ATP => ADP + H+ + 1D-myo-inositol 1,2,3,4,5,6-hexakisphosphate (EC 2.7.1.158)
   enzyme: inositol-1,3,4,5,6-pentakisphosphate 2-kinase, encoded by IPPK; evidence: experimental, PMID 12084730. Note: The human genomic DNA sequence that encodes inositol-1,3,4,5,6-pentakisphosphate 2-kinase was discovered based on limited homology to fungal enzymes [PMID 12084730]. Recombinant human enzyme was produced in Sf21 cells, purified, and shown to catalyze the synthesis of phytate or phytic acid in vitro. Expression of the human HS05071 gene in a yeast YDR315C null strain restored the synthesis of phytate and rescued the gle1-ipk1 lethal phenotype (see the Saccharomyces cerevisiae inositol (1,3,4,5,6)-pentakisphosphate 2-kinase) [PMID 12084730].
   enzyme: Inositol-pentakisphosphate 2-kinase, encoded by IPPK. Note: The human genomic DNA sequence that encodes inositol-1,3,4,5,6-pentakisphosphate 2-kinase was discovered based on limited homology to fungal enzymes [PMID 12084730]. Recombinant human enzyme was produced in Sf21 cells, purified, and shown to catalyze the synthesis of phytate or phytic acid in vitro. Expression of the human HS05071 gene in a yeast YDR315C null strain restored the synthesis of phytate and rescued the gle1-ipk1 lethal phenotype (see the Saccharomyces cerevisiae inositol (1,3,4,5,6)-pentakisphosphate 2-kinase) [PMID 12084730].

This is the pathway inositol pyrophosphates biosynthesis (part 1 of 5)

Identifier: PWY-6369
Synonyms: diphosphorylated inositol polyphosphates biosynthesis
Pathway class: Cyclitol Biosynthesis
Evidence: computational, experimental
References: PMID 10777568

Summary:
In the early 1990s, two groups working independently discovered a novel subgroup of the inositol phosphate signaling family in which diphosphate groups are added to D-myo-inositol 1,3,4,5,6-pentakisphosphate and phytate [PMID 8440693, 8382679], forming compounds that are now known as “inositol pyrophosphates” or “diphosphoinositol polyphosphates” [PMID 16429326]. These molecules have been reported to be involved in the regulation of vesicle trafficking [PMID 12391334], transcription [PMID 12828642], chemotaxis [PMID 13678580], telomere maintenance [PMID 15561716, 15665079], apoptosis [PMID 15533939, 11337497], and DNA repair [PMID 11851397], and to mediate environmental stress responses [PMID 11956213, 15316027, 15342793, 15936174]. The concentration of the molecules appear to be tightly regulated with an extremely rapid turnover [PMID 19326391]. By inhibiting the enzymes that remove the pyrophosphate groups (encoded by HS03602, HS10696, HS04604 and HS05381) it was possible to calculate that their cellular pools were normally turning over at least 10 times every 40 min [PMID 8343137]. The pathway that leads to the biosynthesis of inositol pyrophosphates has been illucidated. Two main classes of enzymes are involved: 5-kinases (encoded by HS10997, HS00942 and HS08619) [PMID 10574768, 11502751] and 1/3 kinases (encoded by HS09822 and HS07278) [PMID 17412958, 18981179]. All of these enzymes can phosphorylate phytate, generating either 1D-myoinositol 5-diphosphate 1,2,3,4,6-pentakisphosphate (in the case of IP6K) or a mixture of 1D-myo-inositol 1-diphosphate 2,3,4,5,6-pentakisphosphate and 1D-myo-inositol 3-diphosphate 1,2,4,5,6-pentakisphosphate (in the case of PPIP5K). These compounds, which contain a single pyrophosphate, are also known simply as InsP7. In addition, each enzyme class can continue to phosphorylate the product of the other enzyme class, resulting in a mixture of 1D-myo-inositol 1,5-bis(diphosphate) 2,3,4,6-tetrakisphosphate and 3,5-bisdiphosphoinositol-1D-myo-inositol 2,3,4,6-tetrakisphosphate, also known as InsP8 [PMID 18981179]. Another inositol pyrophosphate that is found in cells is a diphospho-1D-myo-inositol tetrakisphosphate, whose exact stereomeric structure has not been defined yet. This compound is synthesized from D-myo-inositol 1,3,4,5,6-pentakisphosphate by the three IP6K [PMID 10827188], as well as the inositol 1,3,4,6-tetrakisphosphate 5-kinase (HS07712) [PMID 11226235].
